Butanoate metabolism: reactions of human microbiome metabolites

Source: MiMeDB, the Microbial Metabolites Database

Reactions (main precursor => main product)
Crotonoyl-CoA => 3-Hydroxybutyryl-CoA; enzyme: enoyl CoA hydratase domain containing 2; type: 3-hydroxybutyryl coenzyme a dehydratase, mitochondrial; found in 1 microbe; source VMH
Butyryl-CoA => Crotonoyl-CoA; enzyme: acyl-CoA dehydrogenase family, member 10; type: acyl coenzyme a dehydrogenase (butanoyl coenzyme a), mitochondrial; source KEGG; VMH